Compound: 7-epi-Sesquithujene
KEGG compound C20177
Also called: (+)-7-epi-Sesquithujene

Properties
* Formula: C15H24
* Exact mass: 204.1878
* Mol weight: 204.35

Reactions
* trans,trans-Farnesyl diphosphate <=> 7-epi-Sesquithujene + Diphosphate (R09901, EC 4.2.3.101)

Cross-references
* PubChem: 163311920
